Reaction: precorrin-3A,NADH:oxygen oxidoreductase (20-hydroxylating)
KEGG reaction R05217

Equation:
Precorrin 3A + Oxygen + NADH + H+ <=> Precorrin 3B + NAD+ + H2O

Compounds:
- H2O (C00001, H2O)
- NAD+ (C00003, C21H28N7O14P2)
- NADH (C00004, C21H29N7O14P2)
- Oxygen (C00007, O2)
- H+ (C00080, H)
- Precorrin 3A (C05772, C43H50N4O16)
- Precorrin 3B (C06406, C43H50N4O17)

Substrate-product pairs:
- NAD+ / NADH (RC00001)
- Precorrin 3A / Precorrin 3B (RC01979)

Pathways:
- Porphyrin metabolism (map00860)
- Metabolic pathways (map01100)
- Biosynthesis of cofactors (map01240)

Modules:
- Cobalamin biosynthesis, aerobic, uroporphyrinogen III => precorrin 2 => cobyrinate a,c-diamide (M00925)

Enzymes:
- precorrin-3B synthase (EC 1.14.13.83)

Orthologs:
- precorrin-3B synthase (cobG, K02229)

Comment:
- oxidoreduction, CobG, [Fe-S]

Cross-references:
- RHEA: 17296
